Regulation of heart morphogenesis enabled by dre-mir-731 Drer
Organism: Danio rerio
Type: Gene Ontology causal activity model

Activities:
1. activity of dre-mir-731 [PMID 35346765]
   is causally upstream of or within negative regulation of calcineurin-mediated signaling [PMID 35346765]

2. activity of dre-mir-731 [PMID 35346765]
   is causally upstream of or within regulation of heart morphogenesis [PMID 35346765]

3. activity of dre-mir-731 [PMID 35346765]
   is causally upstream of or within regulation of heart looping [PMID 35346765]
Other statements:
- dre-mir-731
- molecular_function
- negative regulation of calcineurin-mediated signaling
- regulation of heart looping
- regulation of heart morphogenesis

Gene products: dre-mir-731